L-arginine biosynthesis in Dictyostelium discoideum (Social amoeba)

Class: Amino-acid biosynthesis

Sub-pathway: L-ornithine and N-acetyl-L-glutamate from L-glutamate and N(2)-acetyl-L-ornithine (cyclic)
Step 1 of 1: Arginine biosynthesis bifunctional protein ArgJ, mitochondrial, gene argJ, UniProt Q54DY1, EC 2.3.1.35, 2.3.1.1
  N(2)-acetyl-L-ornithine + L-glutamate = N-acetyl-L-glutamate + L-ornithine [RHEA:15349]
  L-glutamate + acetyl-CoA = N-acetyl-L-glutamate + CoA + H(+) [RHEA:24292]
  Location: Mitochondrion matrix
  Function: Catalyzes two activities which are involved in the cyclic version of arginine biosynthesis: the synthesis of acetylglutamate from glutamate and acetyl-CoA, and of ornithine by transacetylation between acetylornithine and glutamate.
  Evidence for the pathway: by sequence model

Sub-pathway: L-ornithine from N(2)-acetyl-L-ornithine (linear)
Step 1 of 1: Acetylornithine deacetylase, gene argE, UniProt P54638, EC 3.5.1.16
  N(2)-acetyl-L-ornithine + H2O = L-ornithine + acetate [RHEA:15941]
  Cofactors: Zn(2+), Co(2+)

Sub-pathway: N(2)-acetyl-L-ornithine from L-glutamate
Step 1 of 4: Arginine biosynthesis bifunctional protein ArgJ, mitochondrial, gene argJ, UniProt Q54DY1, EC 2.3.1.35, 2.3.1.1
  N(2)-acetyl-L-ornithine + L-glutamate = N-acetyl-L-glutamate + L-ornithine [RHEA:15349]
  L-glutamate + acetyl-CoA = N-acetyl-L-glutamate + CoA + H(+) [RHEA:24292]
  Location: Mitochondrion matrix
  Evidence for the pathway: by sequence model
Step 2 of 4: Bifunctional protein argC, mitochondrial, gene argC, UniProt Q54M18, EC 1.2.1.38, 2.7.2.8
  N-acetyl-L-glutamate 5-semialdehyde + phosphate + NADP(+) = N-acetyl-L-glutamyl 5-phosphate + NADPH + H(+) [RHEA:21588]
  N-acetyl-L-glutamate + ATP = N-acetyl-L-glutamyl 5-phosphate + ADP [RHEA:14629]
  Location: Mitochondrion
Step 3 of 4: Bifunctional protein argC, mitochondrial, gene argC, UniProt Q54M18, EC 1.2.1.38, 2.7.2.8
  N-acetyl-L-glutamate 5-semialdehyde + phosphate + NADP(+) = N-acetyl-L-glutamyl 5-phosphate + NADPH + H(+) [RHEA:21588]
  N-acetyl-L-glutamate + ATP = N-acetyl-L-glutamyl 5-phosphate + ADP [RHEA:14629]
  Location: Mitochondrion
Step 4 of 4: Probable acetylornithine aminotransferase, mitochondrial, gene argD, UniProt Q55DT8, EC 2.6.1.11
  N(2)-acetyl-L-ornithine + 2-oxoglutarate = N-acetyl-L-glutamate 5-semialdehyde + L-glutamate [RHEA:18049]
  Cofactors: pyridoxal 5'-phosphate
  Location: Mitochondrion matrix
